TNFSF13 (Homo sapiens): relations recorded in Comparative Toxicogenomics Database
This database curates links between chemicals and genes. Its gene-to-gene pairs are inferred by rule, often only because both genes are linked to the same chemical, so the cited papers may not show a direct effect.

TNFSF13 is affected by 5-aza-2'-deoxycytidine [PMID 17145863]; 5-fluorouracil [PMID 18423122, 20003335]; Arsenic Trioxide [PMID 15761015]; CGP 52608 [PMID 28238834]; N(alpha)-methyl-L-tryptophan [PMID 31054353]; aristolochic acid A [PMID 33212167]; benzo[a]pyrene [PMID 19152381, 27901495]; bis(2-chloroethyl) sulfide [PMID 33491125]; butanal [PMID 26079696]; cadmium atom [PMID 21120746]; calcitriol [PMID 21592394]; cetrorelix [PMID 21062912]; cisplatin [PMID 18423122]; cobalt dichloride [PMID 19376846]; lead(0) [PMID 19921347]; lipopolysaccharide [PMID 21131560, 31059760]; paclitaxel [PMID 18058816]; paracetamol [PMID 17093179, 31059760, 33387578]; silicon dioxide [PMID 25351596, 25895662]; testosterone [PMID 21592394].
TNFSF13 is in a complex with RORA.